Organism: Homo sapiens
Source: CellChatDB complex, pathway

Members (7):
PDGFA, PDGFB, PDGFC, PDGFD, PDGFRA, PDGFRB, SPARC

Category: PDGF